Compound: Protein C-terminal S-farnesyl-L-cysteine methyl ester
KEGG compound C04748

## Properties
- Formula: C21H35N2O3SR(C2H2NOR)n

## Reactions
- S-Adenosyl-L-methionine + Protein C-terminal S-farnesyl-L-cysteine <=> S-Adenosyl-L-homocysteine + Protein C-terminal S-farnesyl-L-cysteine methyl ester (R04496, EC 2.1.1.100)
- Protein C-terminal S-farnesyl-L-cysteine + Methanol <=> Protein C-terminal S-farnesyl-L-cysteine methyl ester + H2O (R09846, EC 3.1.1.-)
- Protein C-terminal S-farnesyl-L-cysteine methyl ester <=> Farnesylcysteine (R09847)

## Pathways
- Terpenoid backbone biosynthesis (map00900)
- Biosynthesis of secondary metabolites (map01110)

## Comment
- Generic compound in reaction hierarchy

## Cross-references
- PubChem: 7318
- ChEBI: 15818
